Organism: Pseudomonas aeruginosa PAO1
Source: PAMDB

Proteins
Cytosol aminopeptidase (pepA, PA3831); aminopeptidase P proline aminopeptidase; X-Pro aminopeptidase (pepP, PA5224); hypothetical protein (PA3247); aminopeptidase N (pepN, PA3083); probable aminopeptidase pepB (PA2939)

Metabolites
H2O

Pathway: wound-induced proteolysis I (PWY-5988)